Transcription factor: Nr5a2 (nuclear receptor subfamily 5, group A, member 2)
Species: Mus musculus
Database: TRRUST v2
Content: regulatory links found by sentence-based text mining and checked by hand

Activated targets (12):
- Ccnd1 (cyclin D1): PMID 15327767
- Ccne1 (cyclin E1): PMID 15327767
- Cyp7a1 (cytochrome P450, family 7, subfamily a, polypeptide 1): PMID 21963511, 23038264
- Cyp8b1 (cytochrome P450, family 8, subfamily b, polypeptide 1): PMID 17908794
- Kiss1 (KiSS-1 metastasis-suppressor): PMID 23504956
- Kras (Kras proto-oncogene, GTPase): PMID 23645620
- Nanog (Nanog homeobox): PMID 20096661
- Pou5f1 (POU domain, class 5, transcription factor 1): PMID 15831456, 20943815
- Scarb1 (scavenger receptor class B, member 1): PMID 12446566, 16168958
- Slc51a (solute carrier family 51, alpha subunit): PMID 16357058
- Slc51b (solute carrier family 51, beta subunit): PMID 16357058
- Tnf (tumor necrosis factor): PMID 15684064

Targets, direction not stated (6):
- Ptgds (prostaglandin D2 synthase (brain)): PMID 17439953
- Nr0b1 (nuclear receptor subfamily 0, group B, member 1): PMID 20937355
- Ptf1a (pancreas specific transcription factor, 1a): PMID 25063451
- Slc10a2 (solute carrier family 10, member 2): PMID 12456679
- Apoa1 (apolipoprotein A-I): PMID 15218078
- Cyp19a1 (cytochrome P450, family 19, subfamily a, polypeptide 1): PMID 11927588
